Organism: Buchnera aphidicola subsp. Uroleucon obscurum

Sub-pathway: L-leucine from 3-methyl-2-oxobutanoate
Step 2 of 4: 3-isopropylmalate dehydratase large subunit, gene leuC, UniProt Q9EVI0, EC 4.2.1.33
  (2R,3S)-3-isopropylmalate = (2S)-2-isopropylmalate [RHEA:32287]
  Cofactors: [4Fe-4S] cluster
  Function: Catalyzes the isomerization between 2-isopropylmalate and 3-isopropylmalate, via the formation of 2-isopropylmaleate.
  Evidence for the pathway: by sequence model
Step 3 of 4: 3-isopropylmalate dehydrogenase, gene leuB, UniProt Q9EVI1, EC 1.1.1.85
  (2R,3S)-3-isopropylmalate + NAD(+) = 4-methyl-2-oxopentanoate + CO2 + NADH [RHEA:32271]
  Cofactors: Mg(2+), Mn(2+)
  Location: Cytoplasm
  Function: Catalyzes the oxidation of 3-carboxy-2-hydroxy-4-methylpentanoate (3-isopropylmalate) to 3-carboxy-4-methyl-2-oxopentanoate. The product decarboxylates to 4-methyl-2 oxopentanoate.
  Evidence for the pathway: by sequence model

Pathway: L-leucine biosynthesis (amino-acid biosynthesis) in Buchnera aphidicola subsp. Uroleucon obscurum.
